# 2,3,6-Trihydroxypyridine + Oxygen + H+ <=> Maleamate + 2 H+ + CO2
KEGG reaction R07949

## Equation
2,3,6-Trihydroxypyridine + Oxygen + H+ <=> Maleamate + 2 H+ + CO2

## Compounds
- Oxygen (C00007, O2)
- CO2 (C00011, CO2)
- H+ (C00080, H)
- Maleamate (C01596, C4H5NO3)
- 2,3,6-Trihydroxypyridine (C03458, C5H5NO3)

## Substrate-product pairs
- Maleamate / 2,3,6-Trihydroxypyridine (RC02959)

## Pathways
- Nicotinate and nicotinamide metabolism (map00760)
- Microbial metabolism in diverse environments (map01120)

## Comment
- multi-step reaction
